Pathway figure: Schematic representation of the selected reactions of central metabolism of S
Paper: Replacement of the initial steps of ethanol metabolism in Saccharomyces cerevisiae by ATP-independent acetylating acetaldehyde dehydrogenase. Barbara U. Kozak, et al. FEMS Yeast Res. 2016 Mar;16(2):fow006. PMC5815134, Figure 2
Candidate Homo sapiens genes, from OCR of the figure and alias matching: ACOT7, ACSL1

Caption: Schematic representation of the selected reactions of central metabolism of S. cerevisiae growing on ethanol as the only carbon source. Abbreviations: ACS—acetyl-CoA synthetase, ALD—acetaldehyde dehydrogenase, A-ALD—acetylating acetaldehyde dehydrogenase, Ach1—CoA-transferase, Idp2—isocitrate dehydrogenase, PPP—pentose phosphate pathway and TCA—tricarboxylic acid cycle.
